Organism: Mus musculus
Source: TRRUST v2
Content: regulatory links found by sentence-based text mining and checked by hand

Repressed targets (8):
- Cdkn1a (cyclin dependent kinase inhibitor 1A): PMID 18025091, 23341776
- Cdkn1b (cyclin dependent kinase inhibitor 1B): PMID 23341776
- Cdkn2a (cyclin dependent kinase inhibitor 2A): PMID 11062467
- Gja1 (gap junction protein, alpha 1): PMID 15354864
- Grem1 (gremlin 1, DAN family BMP antagonist): PMID 23633963
- Mycn (Mycn proto-oncogene, bHLH transcription factor): PMID 15843407
- Nppa (natriuretic peptide type A): PMID 12023302
- Tyrp1 (tyrosinase-related protein 1): PMID 9710594

Targets, direction not stated (1):
- Gja3 (gap junction protein, alpha 3): PMID 15354864

Transcription factor: Tbx2 (T-box 2)
